Caption: In the absence of androsin, NOX2 generates ROS, which activates the downstream PI3K/Akt signaling pathway. Subsequently, Akt exerts two main effects. On one hand, Akt activates NF-κB and MMP7, thereby promoting the invasion and migration of HCT116 cells. On the other hand, Akt activates mTOR and its downstream survival signaling pathways, thus promoting the proliferation of HCT116 cells. When androsin is applied, it inhibits the production of ROS by NOX2, thereby blocking the downstream signaling pathways centered on PI3K/Akt, resulting in the inhibition of proliferation, invasion, and migration of HCT116 cells. ROS, reactive oxygen species; MMP7, matrix metalloproteinase-7; mTOR, mammalian target of rapamycin; FAK, focal adhesion kinase
Paper: Androsin alleviates colorectal cancer by inhibiting the PI3K/Akt-centered signaling pathway. Yalun Zhang#, et al. Korean J Physiol Pharmacol. 2026 Mar 1;30(2). PMC12954780, F6
Pathway figure: Molecular mechanism
